OptFlux repository model iFF708: Anaplerotic reactions
Organism: an organism that the file does not name
9 reactions.

1. Mitochondrial 2-methylisocitrate lyase
   isocitrate => succinate + glyoxylate  (cytosol)

2. Malate synthase 1, glyoxysomal
   acetyl-CoA + glyoxylate => CoA + malate  (cytosol)

3. Malate synthase 2, glyoxysomal
   acetyl-CoA + glyoxylate => CoA + malate  (cytosol)

4. Isocitrate lyase
   isocitrate => succinate + glyoxylate  (cytosol)

5. Fructose-1,6-bisphosphatase
   beta-D-fructofuranose 1,6-bisphosphate => phosphate + beta-D-fructofuranose 6-phosphate  (cytosol)

6. Pyruvate carboxylase 1
   ATP + CO2 + pyruvate => ADP + phosphate + oxaloacetate  (cytosol)

7. Phosphoenolpyruvate carboxykinase [ATP]
   ATP + oxaloacetate => ADP + phosphoenolpyruvate + CO2  (cytosol)

8. Pyruvate carboxylase 2
   ATP + CO2 + pyruvate => ADP + phosphate + oxaloacetate  (cytosol)

9. NAD-dependent malic enzyme, mitochondrial
   NADP(+) + malate => NADPH + pyruvate + CO2  (mitochondria)